Pathway: (R)-pantothenate biosynthesis
Organism: Nitrobacter winogradskyi (strain ATCC 25391 / DSM 10237 / CIP 104748 / NCIMB 11846 / Nb-255)

Class: Cofactor biosynthesis

Sub-pathway: (R)-pantoate from 3-methyl-2-oxobutanoate
Step 1 of 2: 3-methyl-2-oxobutanoate hydroxymethyltransferase, gene panB (Nwi_2024), UniProt Q3SR08, EC 2.1.2.11
  (6R)-5,10-methylene-5,6,7,8-tetrahydrofolate + 3-methyl-2-oxobutanoate + H2O = 2-dehydropantoate + (6S)-5,6,7,8-tetrahydrofolate [RHEA:11824]
  Cofactors: Mg(2+)
  Location: Cytoplasm
  Function: Catalyzes the reversible reaction in which hydroxymethyl group from 5,10-methylenetetrahydrofolate is transferred onto alpha-ketoisovalerate to form ketopantoate.
  Evidence for the pathway: by sequence model

Sub-pathway: (R)-pantothenate from (R)-pantoate and beta-alanine
Step 1 of 1: Pantothenate synthetase, gene panC (Nwi_1702), UniProt Q3SRX8, EC 6.3.2.1
  (R)-pantoate + beta-alanine + ATP = (R)-pantothenate + AMP + diphosphate + H(+) [RHEA:10912]
  Location: Cytoplasm
  Function: Catalyzes the condensation of pantoate with beta-alanine in an ATP-dependent reaction via a pantoyl-adenylate intermediate.
  Evidence for the pathway: by sequence model
